Organism: Homo sapiens

Complexes listed under this subunit:
HT_SC_Cluster349: [this subunit], HSD17B7 [Compleat]

Subunit: LSS